Organism: Homo sapiens
Source: UniProt tissue, tissue

Members (10):
- ABCA5, AZIN2, BCAS1, BIN1, NLRP1, OLIG1, OLIG2, OMG, OPALIN, WDR73

Category: Oligodendrocytes